# Transferred to 7.2.2.16 and 7.2.2.17 and 7.2.2.18
EC 3.6.3.34
Class: Hydrolases > Acting on acid anhydrides > Acting on acid anhydrides to catalyse transmembrane movement of substances

[Comment]
* Transferred entry: iron-chelate-transporting ATPase; now recognized to be at least 3 separate enzymes EC 7.2.2.16, iron(III) hydroxamate ABC transporter, EC 7.2.2.17, ferric enterobactin ABC transporter, and EC 7.2.2.18, ferric citrate ABC transporter

[History]
* EC 3.6.3.34 created 2000, deleted 2018
